Role and mechanisms of action of SCFAs in the intestinal epithelium
The Anti-Inflammatory, Immunomodulatory, and Pro-Autophagy Activities of Probiotics for Colorectal Cancer Prevention and Treatment: A Narrative Review. Beatrice Garavaglia, et al. Biomedicines. 2025 Jul;13(7). PMC12293081, F4

Role and mechanisms of action of SCFAs in the intestinal epithelium. SCFAs, particularly butyrate, exhibit anti-carcinogenic effects in the intestine through a range of mechanisms, including induction of protective autophagy (and correlated downregulation of the Wnt/β-Catenin pathway), immunomodulation of the inflammatory response, epigenetic modulation of gene expression, and stabilization of intestinal barrier integrity (Created in BioRender. Isidoro, C. (2025) https://BioRender.com/pzq0dhg)
